Pathway figure: TNFA receptors, pathways and different types of signals—schematic diagram
Paper: The Role of Tumor Necrosis Factor α in the Biology of Uterine Fibroids and the Related Symptoms. Michał Ciebiera, et al. Int J Mol Sci. 2018 Dec;19(12):3869. PMC6321234, F2
Candidate Mus musculus genes, from OCR of the figure and alias matching: Tradd, Rip, Fadd

Caption: TNF-α receptors, pathways and different types of signals—schematic diagram. TNF-α has an ability to induce apoptosis, cell survival or inflammation depending on selected pathway. Tumor necrosis factor α (TNF-α); tumor necrosis factor α receptor (TNFR); tumor necrosis factor receptor type 1-associated death domain (TRADD); Fas-associated protein with death domain (FADD); tumor necrosis factor receptor-associated factor (TRAF); mitogen-activated protein kinase kinase kinase (MEKK); c-jun N-terminal kinase (JNK); activator protein 1 (AP-1); receptor interacting protein (RIP); mitogen-activated protein kinases (MAPK); nuclear factor κ-light-chain-enhancer of activated B cells (NF-κB); NF-κ-B-inducing kinase (NIK); I κB kinase (IKK).; T-bar as a drug - binding point interaction.
